Pinoresinol (cpd07758) in ModelSEED biochemistry

formula C20H22O6, charge 0, mass 358.0; SMILES COc1cc([C@@H]2OC[C@@H]3[C@H]2CO[C@H]3c2ccc(O)c(OC)c2)ccc1O; InChIKey HGXBRUKMWQGOIE-NSMLZSOPSA-N

Synonyms: (-)-Pinoresinol; (-)-pinoresinol; (7beta,7'beta,8beta,8'beta)-3,3'-dimethoxy-7,9':7',9-diepoxylignane-4,4'-diol; 4,4'-(1R,3aS,4R,6aS)-tetrahydro-1H,3H-furo[3,4-c]furan-1,4-diylbis(2-methoxyphenol)

KEGG C10872, C20455; MetaCyc CPD-8906; ChEBI 67245

Formed in:
- (+)-Pinoresinol <=> Pinoresinol (rxn25067)
- 2 coniferyl alcohol radical <=> Pinoresinol (rxn42223)
Consumed in:
- NADPH + H+ + Pinoresinol <=> NADP + Lariciresinol (rxn25068, EC 1.23.1.3, 1.3.1.-)